# Cyphenothrin
KEGG compound C12962

Properties
  Formula: C24H25NO3
  Exact mass: 375.1834
  Mol weight: 375.46

Classification
  Pesticides > Pesticides > Insecticides > Pyrethroid insecticides

Comment
  Same as: D01511

Cross-references
  CAS: 39515-40-7
  PubChem: 583351
  ChEBI: 31450
  J-GLOBAL: J15.835F
